# Pentobarbital
KEGG compound C07422
Also called: 5-Ethyl-5-(1-methylbutyl)-2,4,6(1H,3H,5H)-pyrimidinetrione

## Properties
Formula: C11H18N2O3
Exact mass: 226.1317
Mol weight: 226.27

## Comment
Same as: D00499

## Cross-references
CAS: 76-74-4
PubChem: 9626
ChEBI: 7983
NIKKAJI: J4.552G
